MNXR99455: Fatty acid electroneutral transport

Reaction: (7Z,10Z,13Z,16Z)-docosatetraenoate [side 1] + Na(+) [side 1] = (7Z,10Z,13Z,16Z)-docosatetraenoate [side 2] + Na(+) [side 2]
Mass and charge balanced. Transport between compartments.
Compounds:
- (7Z,10Z,13Z,16Z)-docosatetraenoate (MNXM1108185; chebi:77225), C22H35O2, charge -1, SMILES CCCCC/C=C\C/C=C\C/C=C\C/C=C\CCCCCC(=O)[O-]
- Na(+) (MNXM27; chebi:29101), Na, charge 1, SMILES [Na+]

The same reaction in each source database:
- BiGG FATP6t (Fatty acid electroneutral transport): Sodium [extracellular] + Adrenic acid [extracellular] = Sodium [cytosol] + Adrenic acid [cytosol]
